One subsystem of Oliveira2022 - GSM Model of the Xylella fastidiosa’s_iMS508 (BioModels MODEL2205020002), a genome-scale metabolic model of Xylella fastidiosa: 7 reactions and 9 genes.

1. ATP+Sulfate=>Diphosphate+Adenylylsulfate, EC 2.7.7.4
   ATP + Sulfate -> Diphosphate + Adenylyl sulfate  (cytoplasmic)
   Genes: B9J09_RS07340 and B9J09_RS07335

2. ATP+Adenylylsulfate<=>ADP+3'-Phosphoadenylylsulfate, EC 2.7.1.25
   ATP + Adenylyl sulfate <-> ADP + 3\'-Phosphoadenylyl sulfate  (cytoplasmic)
   Genes: B9J09_RS07335

3. Thioredoxin+3'-Phosphoadenylylsulfate=>Thioredoxindisulfide+Sulfite+Adenosine3',5'-bisphosphate, EC 1.8.4.8
   Thioredoxin + 3\'-Phosphoadenylyl sulfate -> Thioredoxin disulfide + Sulfite + Adenosine 3\',5\'-bisphosphate  (cytoplasmic)
   Genes: B9J09_RS07355

4. Hydrogensulfide+3NADP++3H2O<=>Sulfite+3NADPH+3H+, EC 1.8.1.2
   3 NADP+ + 3 H2O + Hydrogen sulfide <-> 3 NADPH + Sulfite + 3 H+  (cytoplasmic)
   Genes: B9J09_RS07345 and B9J09_RS07350

5. 3'-Phosphoadenylylsulfate+H2O=>Adenylylsulfate+Orthophosphate, EC 3.1.3.7
   H2O + 3\'-Phosphoadenylyl sulfate -> Orthophosphate + Adenylyl sulfate  (cytoplasmic)
   Genes: B9J09_RS00825

6. Succinyl-CoA+L-Homoserine<=>CoA+O-Succinyl-L-homoserine, EC 2.3.1.46
   L-Homoserine + Succinyl-CoA <-> CoA + O-Succinyl-L-homoserine  (cytoplasmic)
   Genes: B9J09_RS02720 or B9J09_RS10190

7. O-Succinyl-L-homoserine+Hydrogensulfide=>L-Homocysteine+Succinate, EC 2.5.1.48
   O-Succinyl-L-homoserine + Hydrogen sulfide -> Succinate + L-Homocysteine  (cytoplasmic)
   Genes: B9J09_RS10185

Genes: B9J09_RS07340, B9J09_RS07335, B9J09_RS07345, B9J09_RS07350, B9J09_RS10185, B9J09_RS07355, B9J09_RS02720, B9J09_RS10190, B9J09_RS00825

Subsystem: Sulfur metabolism